Organism: Pseudomonas aeruginosa PAO1
Location: Periplasmic
General function: carbon utilization, cellular catabolic process, ethanol oxidation, oxidation-reduction process
Specific function: alcohol dehydrogenase (acceptor) activity, calcium ion binding, oxidoreductase activity, acting on CH-OH group of donors

## Reactions
Primary-Alcohols => Aldehydes

## Gene Ontology
Component: outer membrane-bounded periplasmic space; membrane
Function: alcohol dehydrogenase (acceptor) activity; calcium ion binding; oxidoreductase activity, acting on CH-OH group of donors
Process: carbon utilization; cellular catabolic process; ethanol oxidation; oxidation-reduction process

Protein: quinoprotein ethanol dehydrogenase quinoprotein alcohol dehydrogenase (exaA, PA1982)